Protein hipA (hipA, b1507, UniProt P23874)

Organism: Escherichia coli K-12 MG1655
EC: 2.7.11.1
General function: Involved in ATP binding
Specific function: Unbalanced or excessive expression of hipA is toxic to the cell

Reactions:
Adenosine triphosphate + a protein => ADP + a phosphoprotein

Metabolites:
Adenosine triphosphate; ADP

References:
PMID 8021189, PMID 1715862, PMID 9278503, PMID 16738553